MNXR206566: reaction in the MetaNetX namespace

Reaction: NADH + H(+) + 7alpha-hydroxycholest-4-en-3-one = (25R)-cholest-5-ene-3beta,26-diol + NAD(+)
Mass and charge balanced.
Compounds:
- NADH (MNXM10; chebi:57945), C21H27N7O14P2, charge -2, SMILES NC(=O)C1=CN([C@@H]2O[C@H](COP(=O)([O-])OP(=O)([O-])OC[C@H]3O[C@@H](N4C=NC5=C4N=CN=C5N)[C@H](O)[C@@H]3O)[C@@H](O)[C@H]2O)C=CC1
- H(+) (MNXM1; mnx:PROTON), H, charge 1, SMILES [H+]
- 7alpha-hydroxycholest-4-en-3-one (MNXM730346; chebi:17899), C27H44O2, charge 0, SMILES CC(C)CCC[C@@H](C)[C@H]1CC[C@H]2[C@@H]3[C@H](O)CC4=CC(=O)CC[C@]4(C)[C@H]3CC[C@]12C
- (25R)-cholest-5-ene-3beta,26-diol (MNXM1363872; chebi:76591), C27H46O2, charge 0, SMILES C[C@@H](CO)CCC[C@@H](C)[C@H]1CC[C@H]2[C@@H]3CC=C4C[C@@H](O)CC[C@]4(C)[C@H]3CC[C@]12C
- NAD(+) (MNXM8; chebi:57540), C21H26N7O14P2, charge -1, SMILES NC(=O)C1=CC=C[N+]([C@@H]2O[C@H](COP(=O)([O-])OP(=O)([O-])OC[C@H]3O[C@@H](N4C=NC5=C4N=CN=C5N)[C@H](O)[C@@H]3O)[C@@H](O)[C@H]2O)=C1

The same reaction in each source database:
- VMH RE2814M: Nicotinamide adenine dinucleotide + 26-hydroxycholesterol => h + Nicotinamide adenine dinucleotide - reduced + 7alpha-hydroxycholest-4-en-3-one
- VMH RE2814R: Nicotinamide adenine dinucleotide + 26-hydroxycholesterol => h + Nicotinamide adenine dinucleotide - reduced + 7alpha-hydroxycholest-4-en-3-one
